sphingosine phosphorylcholine
Mus musculus, Comparative Toxicogenomics Database, MeSH C005356

Sphingosine phosphorylcholine results in increased phosphorylation of protein:
- Prkcd (PMID 15722202)

Interactions in context:
- PLD2 protein affects the reaction [sphingosine phosphorylcholine results in increased abundance of Reactive Oxygen Species] (PMID 15722202)
- PRKCD protein affects the reaction [sphingosine phosphorylcholine results in increased phosphorylation of and results in increased activity of PLD2 protein] (PMID 15722202)
- sphingosine phosphorylcholine results in increased phosphorylation of and results in increased activity of PLD2 protein (PMID 15722202)
- PRKCD protein affects the reaction [sphingosine phosphorylcholine results in increased abundance of Reactive Oxygen Species] (PMID 15722202)
